# Cohesin complex, incomplete (Stag3, Ss18I1)
Organism: Mus musculus
Source: CORUM 5.0

Subunits:
Ss18l1
Stag3